phyllodulcin
Homo sapiens, Comparative Toxicogenomics Database, MeSH C008903

Interactions in context:
- [phyllodulcin affects the activity of ABCB1 protein] which results in increased abundance of Daunorubicin (PMID 18204840)
